Pyridoxine 5'-phosphate biosynthesis in Prochlorococcus marinus (strain AS9601)

Class: Cofactor biosynthesis

Sub-pathway: pyridoxine 5'-phosphate from D-erythrose 4-phosphate
Step 5 of 5: Pyridoxine 5'-phosphate synthase, gene pdxJ (A9601_12131), UniProt A2BRT6, EC 2.6.99.2
  3-amino-2-oxopropyl phosphate + 1-deoxy-D-xylulose 5-phosphate = pyridoxine 5'-phosphate + phosphate + 2 H2O + H(+) [RHEA:15265]
  Location: Cytoplasm
  Evidence for the pathway: by sequence model
